GMP biosynthesis in Staphylococcus aureus (strain NCTC 8325 / PS 47)

Class: Purine metabolism

Sub-pathway: GMP from XMP (L-Gln route)
Step 1 of 1: GMP synthase [glutamine-hydrolyzing], gene guaA (SAOUHSC_00375), UniProt Q2G0Y6, EC 6.3.5.2
  XMP + L-glutamine + ATP + H2O = GMP + L-glutamate + AMP + diphosphate + 2 H(+) [RHEA:11680]
  Function: Catalyzes the synthesis of GMP from XMP.
  Evidence for the pathway: by sequence model
